6-hydroxy-deoxybrevianamide E (cpd35017) in ModelSEED biochemistry

formula C21H25N3O3, charge 0, mass 367.447; SMILES C=CC(C)(C)c1[nH]c2cc(O)ccc2c1C[C@@H]1NC(=O)[C@@H]2CCCN2C1=O; InChIKey DHOZDQLRUFUUQZ-IRXDYDNUSA-N

Synonyms: 6-hydroxydeoxybrevianamide E

MetaCyc CPD-17356; ChEBI 145682

Formed in:
- O2 + H+ + NADH-P-OR-NOP + Deoxybrevianamide E <=> H2O + NAD-P-OR-NOP + 6-hydroxy-deoxybrevianamide E (rxn47145)
Consumed in:
- DMAPP + 6-hydroxy-deoxybrevianamide E => PPi + notoamide S (rxn45390)